Topology of the HOG signaling pathway in yeast
How informative is your kinetic model?: using resampling methods for model invalidation. Dicle Hasdemir, et al. BMC Syst Biol. 2014;8:61-61. PMC4046068, F10

Topology of the HOG signaling pathway in yeast. This pathway topology was proposed as the best approximating model topology in []. We used this model as our true model ODE T for data generation in our simulations on HOG signaling pathway. The black lines with small arrow tips depict the transition between different species in the model like production, degradation or complex formation. The black lines with circle tips depict the phosphorylation process by kinases. The lines with open triangle tips show activating regulatory interactions where as lines with blunt ends show deactivating regulatory interactions. The red colored double arrow denotes the post translational regulation of glycerol production by the active phosphorylated Hog1 protein. We removed this regulatory interaction in our simplified model ODES.
